magnoflorine biosynthesis

Organisms with evidence: Coptis japonica
Source: PlantCyc 17.0

Reactions in order:
1. (S)-reticuline + a reduced [NADPH-hemoprotein reductase] + dioxygen => (S)-corytuberine + an oxidized [NADPH-hemoprotein reductase] + H2O (EC 1.14.19.51; RXN-9314)
   enzyme: (S)-corytuberine synthase [Coptis japonica], encoded by CYP80G2; evidence: PMID 18230623. Note: CYP80G2 catalyzes an intramolecular C-C phenol-coupling reaction, which is analogous to the conversion of (R)-reticuline to salutaridine in morphine biosynthesis. The enzyme is stereo-specific, in that it only uses (S)-reticuline, but not (R)-reticuline as a substrate. CYP80G2 can also accept norreticuline and codamine as substrates, but with relatively low activities, 19% and 12% of its activity with reticuline, respectively.
2. S-adenosyl-L-methionine + (S)-corytuberine => H+ + (S)-magnoflorine + S-adenosyl-L-homocysteine (EC 2.1.1.337; RXN-9315)
   enzyme: coclaurine N-methyltransferase [Coptis japonica], gene not recorded

Genes (1): CYP80G2

Identifier: PWY-5876
Pathway class: Isoquinoline and Benzylisoquinoline Alkaloid Biosynthesis
Linked pathways: (S)-reticuline -> (S)-reticuline biosynthesis I
Expected taxonomic range: Magnoliopsida
References: PMID 18230623, 17973202

Summary:
Magnoflorine is an aporphine-type of isoquinoline alkaloid. It was shown to have anti-oxidant activity against the oxidation of low density lipoprotein (LDL)[PMID 17973202]. Our knowledge of magnoflorine biosynthesis came mainly from a recent study in C. japonica[PMID 18230623]. Magnoflorine is derived from (S)-reticuline via an intramolecular C-C phenol-coupling reaction, catalyzed by a novel cytochrome P450, CYP80G2. This C-C phenol-coupling reaction is analogous to the conversion of (R)-reticuline to salutaridine in morphine biosynthesis. In cultured C. japonica cells, berberine is a major alkaloid, and magnoflorine is produced at moderate level.
